L-tryptophan biosynthesis (MetaCyc pathway; reactions matched in BKMS-react)

1. chorismate + L-glutamine = anthranilate + pyruvate + L-glutamate
   enzyme: anthranilate synthase (EC 4.1.3.27) [Saccharomyces cerevisiae S288C TRP2, TRP3; Escherichia coli K-12 trpE, trpGD; Arabidopsis thaliana ASB1, ASB2, ASA1, ASA2; Bacillus subtilis subsp. subtilis str. 168 pabA, trpE]
   note: natural substrates
   ids: KEGG R00986; MetaCyc ANTHRANSYN-RXN; SABIO-RK 1280; BRENDA BR3373
2. N-(5-phospho-D-ribosyl)-anthranilate + diphosphate = anthranilate + 5-phospho-alpha-D-ribose 1-diphosphate
   enzyme: anthranilate phosphoribosyltransferase (EC 2.4.2.18) [Saccharomyces cerevisiae S288C TRP4; Escherichia coli K-12 trpGD; Arabidopsis thaliana PAT1; Bacillus subtilis subsp. subtilis str. 168 trpD]
   note: natural substrates
   ids: KEGG R01073; MetaCyc PRTRANS-RXN; SABIO-RK 1341; BRENDA BR47560
3. N-(5-phospho-beta-D-ribosyl)anthranilate = 1-(2-carboxyphenylamino)-1-deoxy-D-ribulose 5-phosphate
   enzyme: phosphoribosylanthranilate isomerase (EC 5.3.1.24) [Saccharomyces cerevisiae S288C TRP1; Escherichia coli K-12 trpC; Arabidopsis thaliana PAI1, PAI2, PAI3; Bacillus subtilis subsp. subtilis str. 168 trpF]
   note: natural substrates
   ids: KEGG R03509; MetaCyc PRAISOM-RXN; SABIO-RK 15372; BRENDA BR48377
4. (1S,2R)-1-C-(indol-3-yl)glycerol 3-phosphate = indole + D-glyceraldehyde 3-phosphate
   enzyme: indole-3-glycerol-phosphate lyase (EC 4.1.2.8) [Arabidopsis thaliana TRPA1, TSA1]; tryptophan synthase (EC 4.2.1.20) [Saccharomyces cerevisiae S288C TRP5; Escherichia coli K-12 trpA, trpB; Arabidopsis thaliana TSB2, TRPA1, TSA1, TSB1; Bacillus subtilis subsp. subtilis str. 168 trpA, trpB]
   note: a part of multi-step reaction (ec 4.2.1.20, see R02722, R02340+R00674); natural substrates
   ids: KEGG R02340; MetaCyc RXN0-2381; SABIO-RK 9527; BRENDA BR48765,BS368282,BS383209
5. L-serine + indole = L-tryptophan + H2O
   enzyme: tryptophanase (EC 4.1.99.1) [Escherichia coli K-12 tnaA]; tryptophan synthase (indole-salvaging) (EC 4.2.1.122); tryptophan synthase (EC 4.2.1.20) [Saccharomyces cerevisiae S288C TRP5; Escherichia coli K-12 trpA, trpB; Arabidopsis thaliana TSB2, TRPA1, TSA1, TSB1; Bacillus subtilis subsp. subtilis str. 168 trpA, trpB]
   note: multi-step reaction   intermediate (2-aminoacrylate Schiff base with PLP); natural substrates, multi-step reaction
   ids: KEGG R00674; MetaCyc RXN0-2382; SABIO-RK 1054; BRENDA BR49621
6. 1-(2-carboxyphenylamino)-1-deoxy-D-ribulose 5-phosphate = 1-C-(indol-3-yl)glycerol 3-phosphate + CO2 + H2O
   enzyme: indole-3-glycerol-phosphate synthase (EC 4.1.1.48) [Saccharomyces cerevisiae S288C TRP3; Escherichia coli K-12 trpC; Arabidopsis thaliana IGPS; Bacillus subtilis subsp. subtilis str. 168 trpC]
   note: natural substrates
   ids: KEGG R03508; MetaCyc IGPSYN-RXN; SABIO-RK 3296; BRENDA BR307
Gene names in square brackets are Swiss-Prot proteins with that EC number.